Organism: Shigella flexneri serotype 5b (strain 8401)

Sub-pathway: protoheme from protoporphyrin-IX
Step 1 of 1: Ferrochelatase, gene hemH (SFV_0448), UniProt Q0T7B0, EC 4.98.1.1
  heme b + 2 H(+) = protoporphyrin IX + Fe(2+) [RHEA:22584]
  Location: Cytoplasm
  Function: Catalyzes the ferrous insertion into protoporphyrin IX.
  Evidence for the pathway: by sequence model

Pathway: protoheme biosynthesis (porphyrin-containing compound metabolism) in Shigella flexneri serotype 5b (strain 8401).
